(R)-dihydrodaidzein (cpd47556) in ModelSEED biochemistry

formula C15H12O4, charge 0, mass 256.257; SMILES O=C1c2ccc(O)cc2OC[C@H]1c1ccc(O)cc1; InChIKey JHYXBPPMXZIHKG-ZDUSSCGKSA-N

Synonyms: (R)-4',7-dihydroxyisoflavanone

MetaCyc CPD-24413

Consumed in:
- NADP + (R)-dihydrodaidzein <=> NADPH + 2 H+ + Daidzein (rxn59468)
- O2 + Reduced flavin + (R)-dihydrodaidzein <=> H2O + H+ + 2'-Hydroxydihydrodaidzein + Flavin (rxn60237)
- (R)-dihydrodaidzein <=> (S)-4',7-dihydroxyisoflavanone (rxn60391)